# Prostaglandin J2
KEGG compound C05957
Also called: PGJ2

Properties
  Formula: C20H30O4
  Exact mass: 334.2144
  Mol weight: 334.45

Reactions
  Prostaglandin D2 <=> Prostaglandin J2 + H2O (R02801)
  Prostaglandin J2 <=> Delta-12-Prostaglandin J2 (R05058)

Pathways
  Arachidonic acid metabolism (map00590)
  Metabolic pathways (map01100)
  Serotonergic synapse (map04726)

Classification
  Compounds with biological roles > Lipids > Eicosanoids > Prostaglandins
  Lipids > FA  Fatty acyls > FA03 Eicosanoids > FA0301 Prostaglandins

Cross-references
  CAS: 60203-57-8
  PubChem: 8241
  LIPIDMAPS: LMFA03010019
  NIKKAJI: J39.531E
